Relations of Homo sapiens CSNK1G2 in PhosphoSitePlus, through Pathway Commons

CSNK1G2 controls phosphorylation of BECN1 [PMID 26008601]; CERT1 [PMID 17442665, 17591919, 19005213, 21285358, 21712546, 22115753 and 10 more]; IRS4 [PMID 19413330, 30026872]; LYN [PMID 17192257, 18088087, 18669648, 18691976, 19369195, 19415658 and 38 more]; SMAD3 [PMID 18760948, 18794808]; SNCA [PMID 32461689, 37252975].